Curated chemical-gene interactions, Comparative Toxicogenomics Database (part 2 of 2)
Organism: Homo sapiens

- [Glycochenodeoxycholic Acid co-treated with Deoxycholic Acid co-treated with Chenodeoxycholic Acid co-treated with Glycodeoxycholic Acid co-treated with Glycocholic Acid co-treated with the compound] results in increased expression of IFI16 mRNA (PMID 33819548)
- [Glycochenodeoxycholic Acid co-treated with Deoxycholic Acid co-treated with Chenodeoxycholic Acid co-treated with Glycodeoxycholic Acid co-treated with Glycocholic Acid co-treated with the compound] results in increased expression of IFI27 mRNA (PMID 33819548)
- [Glycochenodeoxycholic Acid co-treated with Deoxycholic Acid co-treated with Chenodeoxycholic Acid co-treated with Glycodeoxycholic Acid co-treated with Glycocholic Acid co-treated with the compound] results in increased expression of IGFBP1 mRNA (PMID 33819548)
- [Glycochenodeoxycholic Acid co-treated with Deoxycholic Acid co-treated with Chenodeoxycholic Acid co-treated with Glycodeoxycholic Acid co-treated with Glycocholic Acid co-treated with the compound] results in decreased expression of IL6 mRNA (PMID 33819548)
- [the compound co-treated with Glycochenodeoxycholic Acid co-treated with Deoxycholic Acid co-treated with Chenodeoxycholic Acid co-treated with Glycodeoxycholic Acid co-treated with Glycocholic Acid] results in increased expression of JUN mRNA (PMID 32152650)
- [the compound co-treated with Glycochenodeoxycholic Acid co-treated with Deoxycholic Acid co-treated with Chenodeoxycholic Acid co-treated with Glycodeoxycholic Acid co-treated with Glycocholic Acid] results in increased expression of JUND mRNA (PMID 32152650)
- [Glycochenodeoxycholic Acid co-treated with Deoxycholic Acid co-treated with Chenodeoxycholic Acid co-treated with Glycodeoxycholic Acid co-treated with Glycocholic Acid co-treated with the compound] results in increased expression of KYNU mRNA (PMID 33819548)
- [Glycochenodeoxycholic Acid co-treated with Deoxycholic Acid co-treated with Chenodeoxycholic Acid co-treated with Glycodeoxycholic Acid co-treated with Glycocholic Acid co-treated with the compound] results in decreased expression of LBP mRNA (PMID 33819548)
- [Glycochenodeoxycholic Acid co-treated with Deoxycholic Acid co-treated with Chenodeoxycholic Acid co-treated with Glycodeoxycholic Acid co-treated with Glycocholic Acid co-treated with the compound] results in increased expression of LDLR mRNA (PMID 33819548)
- [Glycochenodeoxycholic Acid co-treated with Deoxycholic Acid co-treated with Chenodeoxycholic Acid co-treated with Glycodeoxycholic Acid co-treated with Glycocholic Acid co-treated with the compound] results in decreased expression of LIPC mRNA (PMID 33819548)
- [Glycochenodeoxycholic Acid co-treated with Deoxycholic Acid co-treated with Chenodeoxycholic Acid co-treated with Glycodeoxycholic Acid co-treated with Glycocholic Acid co-treated with the compound] results in increased expression of LY96 mRNA (PMID 33819548)
- [the compound co-treated with Glycochenodeoxycholic Acid co-treated with Deoxycholic Acid co-treated with Chenodeoxycholic Acid co-treated with Glycodeoxycholic Acid co-treated with Glycocholic Acid] results in increased expression of MAFF mRNA (PMID 32152650)
- [the compound co-treated with Glycochenodeoxycholic Acid co-treated with Deoxycholic Acid co-treated with Chenodeoxycholic Acid co-treated with Glycodeoxycholic Acid co-treated with Glycocholic Acid] results in increased expression of MAP1LC3B mRNA (PMID 32152650)
- [the compound co-treated with Glycochenodeoxycholic Acid co-treated with Deoxycholic Acid co-treated with Chenodeoxycholic Acid co-treated with Glycodeoxycholic Acid co-treated with Glycocholic Acid] results in decreased expression of MAP2K6 mRNA (PMID 32152650)
- [the compound co-treated with Glycochenodeoxycholic Acid co-treated with Deoxycholic Acid co-treated with Chenodeoxycholic Acid co-treated with Glycodeoxycholic Acid co-treated with Glycocholic Acid] results in increased expression of MAPKAPK3 mRNA (PMID 32152650)
- [the compound co-treated with Glycochenodeoxycholic Acid co-treated with Deoxycholic Acid co-treated with Chenodeoxycholic Acid co-treated with Glycodeoxycholic Acid co-treated with Glycocholic Acid] results in increased expression of MLKL mRNA (PMID 32152650)
- [Glycochenodeoxycholic Acid co-treated with Deoxycholic Acid co-treated with Chenodeoxycholic Acid co-treated with Glycodeoxycholic Acid co-treated with Glycocholic Acid co-treated with the compound] results in increased expression of MLKL mRNA (PMID 33819548)
- [Glycochenodeoxycholic Acid co-treated with Deoxycholic Acid co-treated with Chenodeoxycholic Acid co-treated with Glycodeoxycholic Acid co-treated with Glycocholic Acid co-treated with the compound] results in decreased expression of MMUT mRNA (PMID 33819548)
- [Glycochenodeoxycholic Acid co-treated with Deoxycholic Acid co-treated with Chenodeoxycholic Acid co-treated with Glycodeoxycholic Acid co-treated with Glycocholic Acid co-treated with the compound] results in decreased expression of MTTP mRNA (PMID 33819548)
- [Glycochenodeoxycholic Acid co-treated with Deoxycholic Acid co-treated with Chenodeoxycholic Acid co-treated with Glycodeoxycholic Acid co-treated with Glycocholic Acid co-treated with the compound] results in increased expression of NFXL1 mRNA (PMID 33819548)
- [Glycochenodeoxycholic Acid co-treated with Deoxycholic Acid co-treated with Chenodeoxycholic Acid co-treated with Glycodeoxycholic Acid co-treated with Glycocholic Acid co-treated with the compound] results in decreased expression of NR1H3 mRNA (PMID 33819548)
- [the compound co-treated with Glycochenodeoxycholic Acid co-treated with Deoxycholic Acid co-treated with Chenodeoxycholic Acid co-treated with Glycodeoxycholic Acid co-treated with Glycocholic Acid] results in decreased expression of NR1H4 mRNA (PMID 32152650)
- [the compound co-treated with Glycochenodeoxycholic Acid co-treated with Deoxycholic Acid co-treated with Chenodeoxycholic Acid co-treated with Glycodeoxycholic Acid co-treated with Glycocholic Acid] results in decreased expression of NR1I2 mRNA (PMID 32152650)
- [the compound co-treated with Glycochenodeoxycholic Acid co-treated with Deoxycholic Acid co-treated with Chenodeoxycholic Acid co-treated with Glycodeoxycholic Acid co-treated with Glycocholic Acid] results in decreased expression of NR1I3 mRNA (PMID 32152650)
- [Glycochenodeoxycholic Acid co-treated with Deoxycholic Acid co-treated with Chenodeoxycholic Acid co-treated with Glycodeoxycholic Acid co-treated with Glycocholic Acid co-treated with the compound] results in decreased expression of PAH mRNA (PMID 33819548)
- [the compound co-treated with Glycochenodeoxycholic Acid co-treated with Deoxycholic Acid co-treated with Chenodeoxycholic Acid co-treated with Glycodeoxycholic Acid co-treated with Glycocholic Acid] results in decreased expression of PIK3C2G mRNA (PMID 32152650)
- [the compound co-treated with Glycochenodeoxycholic Acid co-treated with Deoxycholic Acid co-treated with Chenodeoxycholic Acid co-treated with Glycodeoxycholic Acid co-treated with Glycocholic Acid] results in decreased expression of PIK3R1 mRNA (PMID 32152650)
- [Glycochenodeoxycholic Acid co-treated with Deoxycholic Acid co-treated with Chenodeoxycholic Acid co-treated with Glycodeoxycholic Acid co-treated with Glycocholic Acid co-treated with the compound] results in decreased expression of PPARA mRNA (PMID 33819548)
- [Glycochenodeoxycholic Acid co-treated with Deoxycholic Acid co-treated with Chenodeoxycholic Acid co-treated with Glycodeoxycholic Acid co-treated with Glycocholic Acid co-treated with the compound] results in decreased expression of PPP1R3C mRNA (PMID 33819548)
- [the compound co-treated with Glycochenodeoxycholic Acid co-treated with Deoxycholic Acid co-treated with Chenodeoxycholic Acid co-treated with Glycodeoxycholic Acid co-treated with Glycocholic Acid] results in increased expression of RALA mRNA (PMID 32152650)
- [Glycochenodeoxycholic Acid co-treated with Deoxycholic Acid co-treated with Chenodeoxycholic Acid co-treated with Glycodeoxycholic Acid co-treated with Glycocholic Acid co-treated with the compound] results in decreased expression of REEP5 mRNA (PMID 33819548)
- [the compound co-treated with Glycochenodeoxycholic Acid co-treated with Deoxycholic Acid co-treated with Chenodeoxycholic Acid co-treated with Glycodeoxycholic Acid co-treated with Glycocholic Acid] results in increased expression of RIPK1 mRNA (PMID 32152650)
- [Glycochenodeoxycholic Acid co-treated with Deoxycholic Acid co-treated with Chenodeoxycholic Acid co-treated with Glycodeoxycholic Acid co-treated with Glycocholic Acid co-treated with the compound] results in decreased expression of SCP2 mRNA (PMID 33819548)
- [Glycochenodeoxycholic Acid co-treated with Deoxycholic Acid co-treated with Chenodeoxycholic Acid co-treated with Glycodeoxycholic Acid co-treated with Glycocholic Acid co-treated with the compound] results in decreased expression of SDC2 mRNA (PMID 33819548)
- [the compound co-treated with Glycochenodeoxycholic Acid co-treated with Deoxycholic Acid co-treated with Chenodeoxycholic Acid co-treated with Glycodeoxycholic Acid co-treated with Glycocholic Acid] results in increased expression of SERPINE1 mRNA (PMID 32152650)
- [the compound co-treated with Glycochenodeoxycholic Acid co-treated with Deoxycholic Acid co-treated with Chenodeoxycholic Acid co-treated with Glycodeoxycholic Acid co-treated with Glycocholic Acid] results in increased expression of SH3GLB1 mRNA (PMID 32152650)
- [the compound co-treated with Glycochenodeoxycholic Acid co-treated with Deoxycholic Acid co-treated with Chenodeoxycholic Acid co-treated with Glycodeoxycholic Acid co-treated with Glycocholic Acid] results in decreased expression of SLC10A1 mRNA (PMID 32152650)
- [Glycochenodeoxycholic Acid co-treated with Deoxycholic Acid co-treated with Chenodeoxycholic Acid co-treated with Glycodeoxycholic Acid co-treated with Glycocholic Acid co-treated with the compound] results in decreased expression of SLC17A1 mRNA (PMID 33819548)
- [Glycochenodeoxycholic Acid co-treated with Deoxycholic Acid co-treated with Chenodeoxycholic Acid co-treated with Glycodeoxycholic Acid co-treated with Glycocholic Acid co-treated with the compound] results in decreased expression of SLC22A1 mRNA (PMID 33819548)
- [the compound co-treated with Glycochenodeoxycholic Acid co-treated with Deoxycholic Acid co-treated with Chenodeoxycholic Acid co-treated with Glycodeoxycholic Acid co-treated with Glycocholic Acid] results in increased expression of SLC51A mRNA (PMID 32152650)
- [the compound co-treated with Glycochenodeoxycholic Acid co-treated with Deoxycholic Acid co-treated with Chenodeoxycholic Acid co-treated with Glycodeoxycholic Acid co-treated with Glycocholic Acid] results in increased expression of SLC51B mRNA (PMID 32152650)
- [the compound co-treated with Glycochenodeoxycholic Acid co-treated with Deoxycholic Acid co-treated with Chenodeoxycholic Acid co-treated with Glycodeoxycholic Acid co-treated with Glycocholic Acid] results in decreased expression of SLCO1B1 mRNA (PMID 32152650)
- [Glycochenodeoxycholic Acid co-treated with Deoxycholic Acid co-treated with Chenodeoxycholic Acid co-treated with Glycodeoxycholic Acid co-treated with Glycocholic Acid co-treated with the compound] results in decreased expression of SLCO1B1 mRNA (PMID 33819548)
- [the compound co-treated with Glycochenodeoxycholic Acid co-treated with Deoxycholic Acid co-treated with Chenodeoxycholic Acid co-treated with Glycodeoxycholic Acid co-treated with Glycocholic Acid] results in increased expression of SOD2 mRNA (PMID 32152650)
- [Glycochenodeoxycholic Acid co-treated with Deoxycholic Acid co-treated with Chenodeoxycholic Acid co-treated with Glycodeoxycholic Acid co-treated with Glycocholic Acid co-treated with the compound] results in decreased expression of SORL1 mRNA (PMID 33819548)
- [the compound co-treated with Glycochenodeoxycholic Acid co-treated with Deoxycholic Acid co-treated with Chenodeoxycholic Acid co-treated with Glycodeoxycholic Acid co-treated with Glycocholic Acid] results in increased expression of SQSTM1 mRNA (PMID 32152650)
- [Glycochenodeoxycholic Acid co-treated with Deoxycholic Acid co-treated with Chenodeoxycholic Acid co-treated with Glycodeoxycholic Acid co-treated with Glycocholic Acid co-treated with the compound] results in decreased expression of SREBF1 mRNA (PMID 33819548)
- [Glycochenodeoxycholic Acid co-treated with Deoxycholic Acid co-treated with Chenodeoxycholic Acid co-treated with Glycodeoxycholic Acid co-treated with Glycocholic Acid co-treated with the compound] results in increased expression of SRP72 mRNA (PMID 33819548)
- [the compound co-treated with Glycochenodeoxycholic Acid co-treated with Deoxycholic Acid co-treated with Chenodeoxycholic Acid co-treated with Glycodeoxycholic Acid co-treated with Glycocholic Acid] results in decreased expression of SULT2A1 mRNA (PMID 32152650)
- [Glycochenodeoxycholic Acid co-treated with Deoxycholic Acid co-treated with Chenodeoxycholic Acid co-treated with Glycodeoxycholic Acid co-treated with Glycocholic Acid co-treated with the compound] results in increased expression of TFPI mRNA (PMID 33819548)
- [Glycochenodeoxycholic Acid co-treated with Deoxycholic Acid co-treated with Chenodeoxycholic Acid co-treated with Glycodeoxycholic Acid co-treated with Glycocholic Acid co-treated with the compound] results in increased expression of TLR4 mRNA (PMID 33819548)
- [Glycochenodeoxycholic Acid co-treated with Deoxycholic Acid co-treated with Chenodeoxycholic Acid co-treated with Glycodeoxycholic Acid co-treated with Glycocholic Acid co-treated with the compound] results in increased expression of TNFRSF10A mRNA (PMID 33819548)
- [Glycochenodeoxycholic Acid co-treated with Deoxycholic Acid co-treated with Chenodeoxycholic Acid co-treated with Glycodeoxycholic Acid co-treated with Glycocholic Acid co-treated with the compound] results in decreased expression of TNFSF10 mRNA (PMID 33819548)
- [Glycochenodeoxycholic Acid co-treated with Deoxycholic Acid co-treated with Chenodeoxycholic Acid co-treated with Glycodeoxycholic Acid co-treated with Glycocholic Acid co-treated with the compound] results in increased expression of TNFSF11 mRNA (PMID 33819548)
- [Glycochenodeoxycholic Acid co-treated with Deoxycholic Acid co-treated with Chenodeoxycholic Acid co-treated with Glycodeoxycholic Acid co-treated with Glycocholic Acid co-treated with the compound] results in decreased expression of UGT2B15 mRNA (PMID 33819548)
- [the compound co-treated with Glycochenodeoxycholic Acid co-treated with Deoxycholic Acid co-treated with Chenodeoxycholic Acid co-treated with Glycodeoxycholic Acid co-treated with Glycocholic Acid] results in decreased expression of UGT2B4 mRNA (PMID 32152650)

Effects on cell and tissue processes:
- the compound affects the reaction [[[Glycochenodeoxycholic Acid co-treated with Deoxycholic Acid co-treated with Chenodeoxycholic Acid co-treated with Glycodeoxycholic Acid co-treated with Glycocholic Acid] affects bile acid metabolic process] which affects the abundance of Chenodeoxycholic Acid], in Hepatocytes, Cell Line (PMID 32152650)
- the compound affects the reaction [[[Glycochenodeoxycholic Acid co-treated with Deoxycholic Acid co-treated with Chenodeoxycholic Acid co-treated with Glycodeoxycholic Acid co-treated with Glycocholic Acid] affects bile acid metabolic process] which affects the abundance of Glycochenodeoxycholic Acid], in Hepatocytes, Cell Line (PMID 32152650)
- the compound affects the reaction [[[Glycochenodeoxycholic Acid co-treated with Deoxycholic Acid co-treated with Chenodeoxycholic Acid co-treated with Glycodeoxycholic Acid co-treated with Glycocholic Acid] affects bile acid metabolic process] which affects the abundance of Glycodeoxycholic Acid], in Hepatocytes, Cell Line (PMID 32152650)
- the compound affects carnitine transmembrane transport, in Placenta, Cell Line, Tumor (PMID 30735677)
- the compound affects carnitine transmembrane transport, in Placenta, Microvilli, Cell Membrane (PMID 30735677)
- [the compound affects carnitine transmembrane transport] which results in decreased import of Carnitine, in Placenta, Cell Line, Tumor (PMID 30735677)
- [the compound affects carnitine transmembrane transport] which results in decreased import of Carnitine, in Placenta, Microvilli, Cell Membrane (PMID 30735677)
- the compound results in increased negative regulation of DNA biosynthetic process, in Human Umbilical Vein Endothelial Cells (PMID 26968795)
- tin protoporphyrin IX promotes the reaction [the compound results in increased negative regulation of DNA biosynthetic process], in Human Umbilical Vein Endothelial Cells (PMID 26968795)
- the compound results in increased negative regulation of endothelial cell migration, in Human Umbilical Vein Endothelial Cells (PMID 26968795)
- the compound results in increased negative regulation of endothelial cell proliferation, in Human Umbilical Vein Endothelial Cells (PMID 26968795)
- the compound results in increased positive regulation of heterotypic cell-cell adhesion, in Human Umbilical Vein Endothelial Cells, Monocytes (PMID 26968795)
- the compound results in increased positive regulation of reactive oxygen species biosynthetic process, in Human Umbilical Vein Endothelial Cells (PMID 26968795)

Compound: Atazanavir Sulfate (MeSH D000069446)
